Increase, Mitochondrial dysfunction leads to Neuroinflammation
Key event relationship 3767, AOP-Wiki
Upstream event: Increase, Mitochondrial dysfunction
Downstream event: Neuroinflammation

Part of:
- Increase in reactive oxygen species (ROS) leading to human amyotrophic lateral sclerosis (ALS) (AOP 636)